ModelSEED biochemistry: EC 3.4.18

1 reactions.

rxn44231 | unnamed reaction | H2O + Cathepsin-X-Substrates <=> L-Amino-Acids + Peptides-holder | EC 3.4.18.1; MetaCyc 3.4.18.1-RXN